Oxidized-nitrogen-reductases (cpd27761) in ModelSEED biochemistry

MetaCyc Oxidized-nitrogen-reductases

Formed in:
- 8 H+ + N2 + Reduced-nitrogen-reductases <=> 2 NH3 + H2 + Oxidized-nitrogen-reductases (rxn20205)
Consumed in:
- 16 ATP + Oxidized-nitrogen-reductases + Reduced-nitrogenase-reductases <=> 16 ADP + 16 Phosphate + Oxidized-nitrogenase-reductases + Reduced-nitrogen-reductases (rxn19699)